Disease: Idiopathic macular hole
KEGG disease H01480
Also called: Retinal perforations
Category: Nervous system disease

Idiopathic macular hole is a common cause of visual impairment in people in their sixth decade or older, with a higher prevalence in females. Although existing theories of macular hole pathogenesis are constantly being changed and refined, nearly all confirm the predominant role of the vitreous in their formation. Until 1991, it was considered an untreatable condition, but now interventions are carried out to close the hole and thereby improve the central visual defect. Initially, vitrectomy surgery with long-acting gas (SF6, C3F8) and postoperative face-down positioning for at least 1 week was the only option. However, nowadays, there are a number of possible treatment choices including ocriplasmin treatment.

Classification:
Human diseases in ICD-11 classification > 09 Diseases of the visual system > Disorders of the eyeball posterior segment > Disorders of the retina > 9B75  Macular disorders

Cross-references:
ICD-11: 9B75.1
MeSH: D012167

References:
Madi HA et al. Optimal management of idiopathic macular holes. Clin Ophthalmol 10:97-116 (2016) doi:10.2147/OPTH.S96090
Xirou T et al. Full Thickness Macular Hole Closure after Exchanging Silicone-Oil Tamponade with C(3)F(8) without Posturing. Case Rep Ophthalmol 2:166-9 (2011) doi:10.1159/000327695
Stalmans P et al. Enzymatic vitreolysis with ocriplasmin for vitreomacular traction and macular holes. N Engl J Med 367:606-15 (2012) doi:10.1056/NEJMoa1110823
